Reaction: L-Arginine <-> CO2 + Agmatine (SABIO-RK)

Avena sativa: arginine decarboxylase (EC 4.1.1.19), SPE1 (P22220). Source: Post-translational processing, metabolic stability and catalytic efficiency of oat arginine decarboxylase expressed in Trypanosoma cruzi epimastigotes (PMID 19063883).
  - L-Arginine => Agmatine + CO2; rate law Michaelis-Menten; recombinant; pH 7.5, 37 °C; kcat 0.00275 ± 0.00025 s^-1, Km(L-Arginine) 0.00031 ± 4e-05 M, kcat/Km(L-Arginine) 8.833 ± 0.6667 M^-1 s^-1, Vmax 5.517e-07 ± 2.833e-09 mol s^-1 g^-1, concentration(L-Arginine) 5e-05 to 0.004 M
  - L-Arginine => CO2 + Agmatine; rate law Michaelis-Menten; recombinant; pH 7.5, 37 °C; kcat/Km(L-Arginine) 2.167 ± 0.3333 M^-1 s^-1, concentration(L-Arginine) 5e-05 to 0.004 M, Vmax 2e-08 ± 2.5e-09 mol s^-1 g^-1, Km(L-Arginine) 0.00011 ± 2e-05 M, kcat 0.00025 ± 3.333e-05 s^-1
Chlamydophila pneumoniae: arginine decarboxylase (EC 4.1.1.19), aaxB (Q9Z6M7). Source: Characterization of an acid-dependent arginine decarboxylase enzyme from Chlamydophila pneumoniae (PMID 17693492).
  - L-Arginine => CO2 + Agmatine; rate law Michaelis-Menten; recombinant; pH 3.5, 37 °C; Km(L-Arginine) 0.005 ± 0.001 M, kcat 6.9 s^-1, concentration(L-Arginine) 0 to 0.01 M, Vmax 0.0001617 ± 1.333e-05 mol s^-1 g^-1, kcat/Km(L-Arginine) 1400 M^-1 s^-1
Escherichia coli: arginine decarboxylase (EC 4.1.1.19). Source: Argenine decarboxylase from Escherichia coli. I. Purification and specificity for substrates and coenzyme (PMID 4870599).
  - L-Arginine => CO2 + Agmatine; inhibited by L-alpha-Chloro-delta-guanidovaleric acid; rate law Competitive inhibition; pH 5.25, 37 °C; Ki(L-alpha-Chloro-delta-guanidovaleric acid) 2.6e-05 M, concentration(L-Arginine) 0.025 M
  - L-Arginine => CO2 + Agmatine; inhibited by L-Argininic acid; rate law Competitive inhibition; pH 5.25, 37 °C; Ki(L-Argininic acid) 0.00019 M, concentration(L-Arginine) 0.025 M
  - L-Arginine => Agmatine + CO2; inhibited by L-alpha-Amino-beta-guanidopropionic acid; rate law Competitive inhibition; pH 5.25, 37 °C; concentration(L-Arginine) 0.025 M, Ki(L-alpha-Amino-beta-guanidopropionic acid) 0.00062 M
  - L-Arginine => CO2 + Agmatine; inhibited by L-Homoarginine; rate law Competitive inhibition; pH 5.25, 37 °C; Ki(L-Homoarginine) 0.00066 M, concentration(L-Arginine) 0.025 M
  - L-Arginine => Agmatine + CO2; inhibited by Guanidinoacetate; rate law Competitive inhibition; pH 5.25, 37 °C; Ki(Guanidinoacetate) 0.0012 M, concentration(L-Arginine) 0.025 M
  - L-Arginine => CO2 + Agmatine; inhibited by L-alpha-Amino-delta-guanidobutyric acid; rate law Competitive inhibition; pH 5.25, 37 °C; Ki(L-alpha-Amino-delta-guanidobutyric acid) 0.0015 M, concentration(L-Arginine) 0.025 M
  - L-Arginine => Agmatine + CO2; inhibited by Methylguanidine; rate law Competitive inhibition; pH 5.25, 37 °C; concentration(L-Arginine) 0.025 M, Ki(Methylguanidine) 0.0016 M
  - L-Arginine => Agmatine + CO2; inhibited by Guanidine; rate law Competitive inhibition; pH 5.25, 37 °C; Ki(Guanidine) 0.0019 M, concentration(L-Arginine) 0.025 M
  - L-Arginine => Agmatine + CO2; inhibited by L-Citrulline; rate law Competitive inhibition; pH 5.25, 37 °C; concentration(L-Arginine) 0.025 M, Ki(L-Citrulline) 0.0062 M
  - L-Arginine => Agmatine + CO2; inhibited by Urea; rate law Competitive inhibition; pH 5.25, 37 °C; Ki(Urea) 0.017 M, concentration(L-Arginine) 0.025 M
  - L-Arginine => Agmatine + CO2; inhibited by L-Ornithine; rate law Competitive inhibition; pH 5.25, 37 °C; Ki(L-Ornithine) 0.0045 M, concentration(L-Arginine) 0.025 M
  - L-Arginine => Agmatine + CO2; inhibited by L-Lysine; rate law Competitive inhibition; pH 5.25, 37 °C; concentration(L-Arginine) 0.025 M, Ki(L-Lysine) 0.0062 M
  - L-Arginine => CO2 + Agmatine; inhibited by Spermidine; rate law Competitive inhibition; pH 5.25, 37 °C; concentration(L-Arginine) 0.025 M, Ki(Spermidine) 0.0069 M
  - L-Arginine => CO2 + Agmatine; rate law Competitive product inhibition; pH 5.25, 37 °C; concentration(L-Arginine) 0.0002 to 0.01 M, Ki(Agmatine) 0.0015 M
  - L-Arginine => CO2 + Agmatine; inhibited by Canavanine; rate law Competitive inhibition; pH 5.25, 37 °C; Ki(Canavanine) 0.0012 M, concentration(L-Arginine) 0.025 M
  - L-Arginine => Agmatine + CO2; cofactor Pyridoxal phosphate; pH 5.25, 37 °C; Km(L-Arginine) 0.00095 M, concentration(L-Arginine) 0.0002 to 0.01 M, Vmax 0.008833 mol s^-1 g^-1
  - L-Arginine => Agmatine + CO2; inhibited by 2-Nor-2-n-butylpyridoxal phosphate; cofactor Pyridoxal phosphate; rate law Competitive inhibition; pH 5.25, 37 °C; concentration(L-Arginine) 0.025 M, Ki(2-Nor-2-n-butylpyridoxal phosphate) 5.4e-07 M
  - L-Arginine => CO2 + Agmatine; inhibited by Pyridoxal; cofactor Pyridoxal phosphate; rate law Competitive inhibition; pH 5.25, 37 °C; concentration(L-Arginine) 0.025 M, Ki(Pyridoxal) 0.00033 M
  - L-Arginine => Agmatine + CO2; inhibited by 5-Deoxypyridoxal; cofactor Pyridoxal phosphate; rate law Mixed inhibition; pH 5.25, 37 °C; concentration(L-Arginine) 0.025 M, Ki(5-Deoxypyridoxal) 0.0003 M
  - L-Arginine => Agmatine + CO2; cofactor 2-Norpyridoxal phosphate; pH 5.25, 37 °C; Km(L-Arginine) 0.0026 M, Vmax 0.02167 mol s^-1 g^-1, concentration(L-Arginine) 0.0002 to 0.01 M, concentration(2-Norpyridoxal phosphate) 5e-05 M
  - L-Arginine => CO2 + Agmatine; cofactor omega-Methylpyridoxal phosphate; pH 5.25, 37 °C; Vmax 0.003167 mol s^-1 g^-1, concentration(L-Arginine) 0.0002 to 0.01 M, Km(L-Arginine) 0.0021 M
  - L-Arginine => CO2 + Agmatine; cofactor 6-Methylpyridoxal phosphate; pH 5.25, 37 °C; concentration(L-Arginine) 0.0002 to 0.01 M, Km(L-Arginine) 0.0023 M, Vmax 0.003333 mol s^-1 g^-1
  - L-Arginine => CO2 + Agmatine; cofactor 2-Norpyridoxal phosphate; pH 5.25, 37 °C; concentration(2-Norpyridoxal phosphate) 4e-07 to 2e-06 M, Vmax 0.01 mol s^-1 g^-1, Km(2-Norpyridoxal phosphate) 4e-07 M
  - L-Arginine => CO2 + Agmatine; cofactor omega-Methylpyridoxal phosphate; pH 5.25, 37 °C; Km(omega-Methylpyridoxal phosphate) 1.4e-07 M, Vmax 0.001833 mol s^-1 g^-1
  - L-Arginine => Agmatine + CO2; cofactor 6-Methylpyridoxal phosphate; pH 5.25, 37 °C; Vmax 0.004 mol s^-1 g^-1, concentration(6-Methylpyridoxal phosphate) 7e-07 to 2.5e-06 M, Km(6-Methylpyridoxal phosphate) 9.4e-07 M
  - L-Arginine => CO2 + Agmatine; cofactor Pyridoxal phosphate; pH 5.25, 37 °C; Vmax 0.008333 mol s^-1 g^-1, concentration(Pyridoxal phosphate) 3e-08 to 2.5e-07 M, Km(Pyridoxal phosphate) 2.7e-08 M
  - L-Arginine => CO2 + Agmatine; cofactor Pyridoxal phosphate; pH 5.25, 37 °C; concentration(L-Arginine) 0.0002 to 0.01 M, Km(L-Arginine) 0.00065 M, Vmax 0.008833 mol s^-1 g^-1
Escherichia coli: arginine decarboxylase (EC 4.1.1.19), speA (P21170). Source: Biosynthetic arginine decarboxylase from Escherichia coli. Purification and properties (PMID 4571773).
  - L-Arginine => CO2 + Agmatine; cofactor Pyridoxal phosphate, Mg2+; rate law Michaelis-Menten; pH 8.4, 37 °C; concentration(L-Arginine) 1e-05 to 0.001 M, Vmax 0.0002733 mol s^-1 g^-1, concentration(Mg2+) 0.004 M, concentration(Pyridoxal phosphate) 4e-05 M, Km(L-Arginine) 3e-05 M
  - L-Arginine => Agmatine + CO2; cofactor Pyridoxal phosphate, Mg2+; rate law Michaelis-Menten; pH 8.4, 37 °C; Vmax 0.0002733 mol s^-1 g^-1, Km(L-Arginine) 0.0001 M, concentration(Mg2+) 0.0002 M, concentration(L-Arginine) 1e-05 to 0.001 M, concentration(Pyridoxal phosphate) 4e-05 M
  - L-Arginine => CO2 + Agmatine; cofactor Pyridoxal phosphate, Mg2+; rate law Michaelis-Menten; pH 8.4, 37 °C; Vmax 0.0002733 mol s^-1 g^-1, concentration(L-Arginine) 0.007 M, Km(Pyridoxal phosphate) 6e-07 M, concentration(Mg2+) 0.004 M
  - L-Arginine => Agmatine + CO2; cofactor Mg2+, Pyridoxal phosphate; rate law Hill Cooperativity; pH 8.4, 37 °C; concentration(L-Arginine) 0.007 M, concentration(Pyridoxal phosphate) 4e-05 M, concentration(Mg2+) 0 to 0.007 M, S_half(Mg2+) 0.00125 M, Vmax 0.0002733 mol s^-1 g^-1, Hill coefficient(Mg2+) 1.8
  - L-Arginine => CO2 + Agmatine; cofactor Pyridoxal phosphate, Mn2+; rate law Hill Cooperativity; pH 8.4, 37 °C; concentration(Mn2+) 0 to 0.002 M, Vmax 0.0002733 mol s^-1 g^-1, concentration(Pyridoxal phosphate) 4e-05 M, concentration(L-Arginine) 0.007 M, Hill coefficient(Mn2+) 2, S_half(Mn2+) 0.0001 M
  - L-Arginine => CO2 + Agmatine; cofactor Ca2+, Pyridoxal phosphate; concentration(Ca2+) 0 to 0.001 M, Vmax 0.0002733 mol s^-1 g^-1, S_half(Ca2+) 0.00015 M, concentration(L-Arginine) 0.007 M, concentration(Pyridoxal phosphate) 4e-05 M
  - L-Arginine => Agmatine + CO2; inhibited by Putrescine; cofactor Mg2+, Pyridoxal phosphate; concentration(Putrescine) 0 to 0.08 M, concentration(L-Arginine) 0.0074 M, concentration(Pyridoxal phosphate) 4e-05 M, IC50(Putrescine) 0.015 M, concentration(Mg2+) 0.001 M
  - L-Arginine => CO2 + Agmatine; inhibited by Spermidine; cofactor Pyridoxal phosphate, Mg2+; IC50(Spermidine) 0.0015 M, concentration(L-Arginine) 0.0074 M, concentration(Pyridoxal phosphate) 4e-05 M, concentration(Spermidine) 0 to 0.008 M, concentration(Mg2+) 0.001 M
Glycine max: arginine decarboxylase (EC 4.1.1.19), Q39827. Source: Purification and characterization of arginine decarboxylase from soybean (Glycine max) hypocotyls (PMID 9399439).
  - L-Arginine => CO2 + Agmatine; tissue hypocotyl; cofactor Pyridoxal phosphate; rate law Michaelis-Menten; pH 7.5, 37 °C; Km(L-Arginine) 4.61e-05 M, Vmax 3.694e-09 mol s^-1 g^-1, concentration(L-Arginine) 2e-06 to 0.0001 M, concentration(Pyridoxal phosphate) 4.5e-05 M
  - L-Arginine => Agmatine + CO2; tissue hypocotyl; inhibited by K+; cofactor Pyridoxal phosphate
  - L-Arginine => CO2 + Agmatine; tissue hypocotyl; inhibited by Na+; cofactor Pyridoxal phosphate
Helicobacter pylori: arginine decarboxylase (EC 4.1.1.19), HP_0422 (O25176). Source: Biochemical and biophysical studies of Helicobacter pylori arginine decarboxylase, an enzyme important for acid adaptation in host (PMID 29684243).
  - L-Arginine => Agmatine + CO2; cofactor Mg2+, Pyridoxal phosphate; recombinant; pH 7.4, 37 °C; Km(L-Arginine) 0.0034 ± 0.0002 M, kcat 0.92 ± 0.01667 s^-1, concentration(unknown compound) 1e-06 M, concentration(L-Arginine) 0 to 0.03 M, concentration(Pyridoxal phosphate) 4e-05 M, concentration(Mg2+) 0.01 M
  - L-Arginine => Agmatine + CO2; inhibited by alpha-Difluoromethylarginine; cofactor Pyridoxal phosphate, Mg2+; rate law Competitive inhibition; recombinant; pH 7.4, 37 °C; concentration(Pyridoxal phosphate) 4e-05 M, concentration(L-Arginine) 0.0005 to 0.1 M, concentration(Mg2+) 0.01 M, concentration(alpha-Difluoromethylarginine) 0 to 0.00035 M, concentration(unknown compound) 1e-06 M, Ki(alpha-Difluoromethylarginine) 0.000118 M
Lathyrus sativus: arginine decarboxylase (EC 4.1.1.19). Source: Arginine decarboxylase from Lathyrus sativus seedlings. Purification and properites (PMID 1252).
  - L-Arginine => CO2 + Agmatine; tissue seedling; cofactor Pyridoxal phosphate; rate law Michaelis-Menten; pH 8.5, 45 °C; Km(L-Arginine) 0.00173 M, concentration(Pyridoxal phosphate) 5e-05 M, Vmax 0.01737 mol s^-1 g^-1, concentration(L-Arginine) 0 to 0.008 M, concentration(unknown compound) 0.01 to 0.1 mg/ml
  - L-Arginine => Agmatine + CO2; tissue seedling; cofactor Pyridoxal phosphate; rate law Competitive product inhibition; pH 8.5, 45 °C; concentration(Agmatine) 0 to 0.03 M, concentration(unknown compound) 0.01 to 0.1 mg/ml, concentration(Pyridoxal phosphate) 5e-05 M, Ki(Agmatine) 0.00663 M, concentration(L-Arginine) 0.004 M
  - L-Arginine => CO2 + Agmatine; tissue seedling; inhibited by N-Carbamoylputrescine; cofactor Pyridoxal phosphate; rate law Competitive inhibition; pH 8.5, 45 °C; concentration(N-Carbamoylputrescine) 0 to 0.03 M, concentration(unknown compound) 0.01 to 0.1 mg/ml, Ki(N-Carbamoylputrescine) 0.00525 M, concentration(Pyridoxal phosphate) 5e-05 M, concentration(L-Arginine) 0.004 M
  - L-Arginine => Agmatine + CO2; tissue seedling; inhibited by Putrescine; cofactor Pyridoxal phosphate; rate law Competitive inhibition; pH 8.5, 45 °C; concentration(Putrescine) 0 to 0.03 M, concentration(unknown compound) 0.01 to 0.1 mg/ml, Ki(Putrescine) 0.00725 M, concentration(Pyridoxal phosphate) 5e-05 M, concentration(L-Arginine) 0.004 M
  - L-Arginine => CO2 + Agmatine; tissue seedling; inhibited by Spermidine; cofactor Pyridoxal phosphate; rate law Competitive inhibition; pH 8.5, 45 °C; concentration(Spermidine) 0 to 0.03 M, concentration(L-Arginine) 0.004 M, Ki(Spermidine) 0.00612 M, concentration(unknown compound) 0.01 to 0.1 mg/ml, concentration(Pyridoxal phosphate) 5e-05 M
  - L-Arginine => CO2 + Agmatine; tissue seedling; inhibited by Spermine; cofactor Pyridoxal phosphate; rate law Competitive inhibition; pH 8.5, 45 °C; concentration(Spermine) 0 to 0.03 M, concentration(unknown compound) 0.01 to 0.1 mg/ml, Ki(Spermine) 0.00437 M, concentration(L-Arginine) 0.004 M, concentration(Pyridoxal phosphate) 5e-05 M
  - L-Arginine => CO2 + Agmatine; tissue seedling; inhibited by Arcaine; cofactor Pyridoxal phosphate; rate law Competitive inhibition; pH 8.5, 45 °C; concentration(L-Arginine) 0.004 M, Ki(Arcaine) 0.00335 M, concentration(unknown compound) 0.01 to 0.1 mg/ml, concentration(Arcaine) 0 to 0.03 M, concentration(Pyridoxal phosphate) 5e-05 M
  - L-Arginine => CO2 + Agmatine; tissue seedling; inhibited by L-Lysine; cofactor Pyridoxal phosphate; rate law Competitive inhibition; pH 8.5, 45 °C; concentration(L-Lysine) 0 to 0.12 M, concentration(L-Arginine) 0.004 M, concentration(unknown compound) 0.01 to 0.1 mg/ml, concentration(Pyridoxal phosphate) 5e-05 M, Ki(L-Lysine) 0.00375 M
  - L-Arginine => CO2 + Agmatine; tissue seedling; inhibited by L-Ornithine; cofactor Pyridoxal phosphate; rate law Competitive inhibition; pH 8.5, 45 °C; concentration(unknown compound) 0.01 to 0.1 mg/ml, concentration(L-Arginine) 0.004 M, concentration(L-Ornithine) 0 to 0.12 M, Ki(L-Ornithine) 0.0038 M, concentration(Pyridoxal phosphate) 5e-05 M
  - L-Arginine => Agmatine + CO2; tissue seedling; inhibited by L-Homoarginine; cofactor Pyridoxal phosphate; rate law Competitive inhibition; pH 8.5, 45 °C; concentration(Pyridoxal phosphate) 5e-05 M, concentration(L-Arginine) 0.004 M, concentration(L-Homoarginine) 0 to 0.12 M, concentration(unknown compound) 0.01 to 0.1 mg/ml, Ki(L-Homoarginine) 0.00187 M
  - L-Arginine => CO2 + Agmatine; tissue seedling; inhibited by Canavanine; cofactor Pyridoxal phosphate; rate law Competitive inhibition; pH 8.5, 45 °C; Ki(Canavanine) 0.0032 M, concentration(Canavanine) 0 to 0.12 M, concentration(L-Arginine) 0.004 M, concentration(unknown compound) 0.01 to 0.1 mg/ml, concentration(Pyridoxal phosphate) 5e-05 M
  - L-Arginine => CO2 + Agmatine; tissue seedling; inhibited by L-Citrulline; cofactor Pyridoxal phosphate; rate law Competitive inhibition; pH 8.5, 45 °C; concentration(Pyridoxal phosphate) 5e-05 M, concentration(L-Citrulline) 0 to 0.12 M, Ki(L-Citrulline) 0.127 M, concentration(L-Arginine) 0.004 M, concentration(unknown compound) 0.01 to 0.1 mg/ml
Leishmania donovani: ornithine decarboxylase (EC 4.1.1.17), P27116. Source: Acidic residues important for substrate binding and cofactor reactivity in eukaryotic ornithine decarboxylase identified by alanine scanning mutagenesis (PMID 7744828).
  - L-Arginine => Agmatine + CO2; cofactor Pyridoxal phosphate; rate law Michaelis-Menten; recombinant; pH 8, 37 °C; Km(L-Arginine) 0.103 ± 0.021 M, concentration(Pyridoxal phosphate) 2e-05 M, kcat/Km(L-Arginine) 22 ± 5 M^-1 s^-1, concentration(L-Arginine) 5e-05 to 0.5 M, kcat 2.3 ± 0.22 s^-1
Methanocaldococcus jannaschii: arginine decarboxylase (EC 4.1.1.19), pdaD (Q57764). Source: Methanococcus jannaschii uses a pyruvoyl-dependent arginine decarboxylase in polyamine biosynthesis (PMID 11980912).
  - L-Arginine => Agmatine + CO2; rate law Michaelis-Menten; recombinant; pH 6, 70 °C; Vmax 7.833e-05 ± 5e-06 mol s^-1 g^-1, concentration(unknown compound) 0.02 mg/ml, concentration(L-Arginine) 0.00025 to 0.015 M, Km(L-Arginine) 0.0047 ± 0.0006 M
  - L-Arginine => CO2 + Agmatine; rate law Michaelis-Menten; recombinant; pH 6, 83 °C; concentration(unknown compound) 0.02 mg/ml, kcat 2.7 s^-1, Vmax 0.00015 ± 1e-05 mol s^-1 g^-1, Km(L-Arginine) 0.0071 ± 0.001 M, concentration(L-Arginine) 0.00025 to 0.015 M
  - L-Arginine => CO2 + Agmatine; rate law Michaelis-Menten; recombinant; pH 4.8, 70 °C; concentration(L-Arginine) 0.00025 to 0.015 M, concentration(unknown compound) 0.02 mg/ml, Vmax 7.167e-05 ± 3.333e-06 mol s^-1 g^-1, Km(L-Arginine) 0.0038 ± 0.0005 M
  - L-Arginine => CO2 + Agmatine; rate law Michaelis-Menten; recombinant; pH 7.2, 70 °C; concentration(L-Arginine) 0.00025 to 0.015 M, concentration(unknown compound) 0.02 mg/ml, Vmax 5e-05 ± 3.333e-06 mol s^-1 g^-1, Km(L-Arginine) 0.0083 ± 0.0012 M
  - L-Arginine => CO2 + Agmatine
Mus musculus: ornithine decarboxylase (EC 4.1.1.17), Odc1 (P00860). Source: Acidic residues important for substrate binding and cofactor reactivity in eukaryotic ornithine decarboxylase identified by alanine scanning mutagenesis (PMID 7744828).
  - L-Arginine => Agmatine + CO2; cofactor Pyridoxal phosphate; rate law Michaelis-Menten; recombinant; pH 8, 37 °C; concentration(L-Arginine) 5e-05 to 0.5 M, concentration(Pyridoxal phosphate) 2e-05 M, Km(L-Arginine) 0.041 ± 0.0099 M, kcat/Km(L-Arginine) 85 ± 21 M^-1 s^-1, kcat 3.5 ± 0.3 s^-1
Paramecium bursaria chlorella virus 1: arginine decarboxylase (EC 4.1.1.19), A207R (Q84527). Source: Paramecium bursaria chlorella virus-1 encodes an unusual arginine decarboxylase that is a close homolog of eukaryotic ornithine decarboxylases (PMID 15190062).
  - L-Arginine => Agmatine + CO2; rate law Michaelis-Menten; recombinant; pH 8.2, 37 °C; kcat/Km(L-Arginine) 3.3e+04 M^-1 s^-1, kcat 15 s^-1, Km(L-Arginine) 0.00045 M, concentration(L-Arginine) 5e-05 to 0.005 M
  - L-Arginine => CO2 + Agmatine; rate law Michaelis-Menten; recombinant; pH 9, 42 °C; Km(L-Arginine) 0.00048 M, concentration(L-Arginine) 5e-05 to 0.005 M, kcat/Km(L-Arginine) 5e+04 M^-1 s^-1, kcat 24 s^-1
  - L-Arginine => Agmatine + CO2; rate law Michaelis-Menten; recombinant; pH 8, 37 °C; Km(L-Arginine) 0.0035 ± 0.0002 M, kcat/Km(L-Arginine) 4200 M^-1 s^-1, concentration(L-Arginine) 0 to 0.03 M, kcat 15 ± 0.3 s^-1
  - L-Arginine => CO2 + Agmatine
Persea americana: arginine decarboxylase (EC 4.1.1.19), Q8W2L5. Source: Partial purification and characterization of arginine decarboxylase from avocado fruit, a thermostable enzyme (PMID 16663805).
  - L-Arginine => Agmatine + CO2; tissue mesocarp; cofactor Pyridoxal phosphate; rate law Michaelis-Menten; pH 9, 60 °C; concentration(unknown compound) 1.4 mg/ml, Vmax 1.889e-08 mol s^-1 g^-1, Km(L-Arginine) 0.00285 M, concentration(Pyridoxal phosphate) 6e-05 M, concentration(L-Arginine) 0.0008 to 0.02 M
  - L-Arginine => CO2 + Agmatine; tissue seed coat; cofactor Pyridoxal phosphate; rate law Michaelis-Menten; pH 9, 60 °C; concentration(Pyridoxal phosphate) 6e-05 M, concentration(unknown compound) 0.02 mg/ml, concentration(L-Arginine) 0.00033 to 0.01 M, Vmax 4.481e-07 mol s^-1 g^-1, Km(L-Arginine) 0.00185 M
Rattus norvegicus: arginine decarboxylase (EC 4.1.1.19). Source: Characterization of arginine decarboxylase in rat brain and liver: distinction from ornithine decarboxylase (PMID 10800966).
  - L-Arginine => CO2 + Agmatine; tissue brain; rate law Michaelis-Menten; pH 8.25, 30 °C; concentration(L-Arginine) 0 to 0.002 M, Km(L-Arginine) 0.00075 M, Vmax 6.167e-10 mol s^-1 g^-1
  - L-Arginine => Agmatine + CO2; tissue liver; specific enz. activity 5.556e-12 ± 8.333e-13 mol s^-1 g^-1, concentration(L-Arginine) 0.0002 M
Sulfolobus solfataricus: arginine decarboxylase (EC 4.1.1.19), SSO0536 (Q9UWU1). Source: Crenarchaeal arginine decarboxylase evolved from an S-adenosylmethionine decarboxylase enzyme (PMID 18650422).
  - L-Arginine => Agmatine + CO2; rate law Michaelis-Menten; recombinant; pH 6, 80 °C; Vmax 1.833e-05 ± 7e-07 mol s^-1 g^-1, concentration(L-Arginine) 0 to 0.01 M, Km(L-Arginine) 0.00015 ± 2.8e-05 M, kcat/Km(L-Arginine) 1.3e+04 M^-1 s^-1, kcat 2.6 s^-1
  - L-Arginine => Agmatine + CO2; rate law Michaelis-Menten; recombinant; pH 6, 80 °C; Km(L-Arginine) 0.0002 M, kcat/Km(L-Arginine) 95 M^-1 s^-1, kcat 0.019 s^-1, concentration(L-Arginine) 0 to 0.01 M
Trypanosoma brucei: ornithine decarboxylase (EC 4.1.1.17), P07805. Source: Acidic residues important for substrate binding and cofactor reactivity in eukaryotic ornithine decarboxylase identified by alanine scanning mutagenesis (PMID 7744828).
  - L-Arginine => CO2 + Agmatine; cofactor Pyridoxal phosphate; rate law Michaelis-Menten; recombinant; pH 8, 37 °C; concentration(Pyridoxal phosphate) 2e-05 M, kcat/Km(L-Arginine) 29 ± 8 M^-1 s^-1, concentration(L-Arginine) 5e-05 to 0.5 M, Km(L-Arginine) 0.035 ± 0.0088 M, kcat 1 ± 0.11 s^-1
Trypanosoma brucei: arginine decarboxylase (EC 4.1.1.19), P07805. Source: Paramecium bursaria chlorella virus-1 encodes an unusual arginine decarboxylase that is a close homolog of eukaryotic ornithine decarboxylases (PMID 15190062).
  - L-Arginine => CO2 + Agmatine
  values for mutant His-tagged D332E, pH 8.0, 37.0 °C: Km(L-Arginine) 0.034 M, kcat(L-Arginine) 0.04 s^-1, kcat/Km(L-Arginine) 1.2 M^-1 s^-1
Vibrio vulnificus: arginine decarboxylase (EC 4.1.1.19), speA (Q8DA54). Source: Phylogenetic diversity and the structural basis of substrate specificity in the beta/alpha- barrel fold basic amino acid decarboxylases (PMID 17626020).
  - L-Arginine => Agmatine + CO2; cofactor Pyridoxal phosphate; rate law Michaelis-Menten; recombinant; pH 8, 37 °C; kcat 20 ± 0.7 s^-1, Km(L-Arginine) 0.0002 ± 4e-05 M, concentration(Pyridoxal phosphate) 5e-05 M